Compound: m7G(5')pppm6Am-mRNA
KEGG compound C04833
Also called: mRNA containing an N6,2'-O-dimethyladenosine cap; 5-(N7-Methyl 5-triphosphoguanosine)-N6,2'-O-dimethyladenosine-[mRNA]

## Properties
* Formula: C28H42N10O23P4R(C5H8O6PR)n

## Reactions
* S-Adenosyl-L-methionine + m7G(5')pppAm-mRNA <=> S-Adenosyl-L-homocysteine + m7G(5')pppm6Am-mRNA (R03788, EC 2.1.1.62)

## Comment
* Generic compound in reaction hierarchy

## Cross-references
* PubChem: 7394
* ChEBI: 17894
